Pathway figure: Simplified display of the Hedgehog signaling pathway
Paper: The role of the Hedgehog signaling pathway in cancer: A comprehensive review. Ana Marija Skoda, et al. Bosn J Basic Med Sci. 2018 Feb;18(1):8-20. PMC5826678, F1

Caption: A simplified display of the Hedgehog signaling pathway. (A) In the absence of Hedgehog ligand, full-length Gli is phosphorylated by protein kinase A, glycogen synthase kinase-3, and casein kinase 1. This leads to proteolytic cleavage of the full-length Gli into Gli repressor. Gli repressor represses the expression of target genes, (B) after binding of Hedgehog ligand, Smoothened protein is phosphorylated by protein kinase A and casein kinase 1. The inhibitory effect of Sufu is removed and Gli activator is formed. Gli activator induces the transcription of target genes. Red symbols represent the inhibitory effect, and green arrows show the activating effect. Hh - Hedgehog; Ptch - Patched; Smo - Smoothened; Gli - glioma-associated oncogene; GliFL - full-length Gli; GliA - Gli activator; GliR - Gli repressor; CK1 - casein kinase 1; PKA - protein kinase A; GSK3 - glycogen synthase kinase-3.
